MNXR138009: Acyl-CoA: diacylglycerol acyltransferase (18:1(11Z))

Reaction: 1,2-Diacyl-sn-glycerol (1-(9Z)-octadecenoyl,2-(11Z)-octadecenoyl, 18:1(9Z)/18:1(11Z)) (MNXM145573) + (11Z)-octadecenoyl-coa (MNXM728523) = CoA (MNXM727276) + Triacylglycerol (18:1(9Z)/18:1(11Z)/18:1(11Z)) (MNXM728164)
Not balanced or not checked.
Compounds:
- 1,2-Diacyl-sn-glycerol (1-(9Z)-octadecenoyl,2-(11Z)-octadecenoyl, 18:1(9Z)/18:1(11Z)) (MNXM145573; biggM:12dgr1819Z18111Z)
- (11Z)-octadecenoyl-coa (MNXM728523; biggM:ocdcecoa)
- CoA (MNXM727276; chebi:57287), C21H32N7O16P3S, charge -4, SMILES CC(C)(COP(=O)([O-])OP(=O)([O-])OC[C@H]1O[C@@H](N2C=NC3=C2N=CN=C3N)[C@H](O)[C@@H]1OP(=O)([O-])[O-])[C@@H](O)C(=O)NCCC(=O)NCCS
- Triacylglycerol (18:1(9Z)/18:1(11Z)/18:1(11Z)) (MNXM728164; biggM:tag1819Z18111Z18111Z)

The same reaction in each source database:
- BiGG ACOADAGAT1819Z18111Z18111Z (Acyl-CoA: diacylglycerol acyltransferase (18:1(11Z))): Coenzyme A + Triacylglycerol (18:1(9Z)/18:1(11Z)/18:1(11Z)) = 1,2-Diacyl-sn-glycerol (1-(9Z)-octadecenoyl,2-(11Z)-octadecenoyl, 18:1(9Z)/18:1(11Z)) + (11Z)-octadecenoyl-coa
